Heme O biosynthesis in Dechloromonas aromatica (strain RCB)

Class: Porphyrin-containing compound metabolism

Sub-pathway: heme O from protoheme
Step 1 of 1: Protoheme IX farnesyltransferase, gene ctaB (Daro_1463), UniProt Q47G19, EC 2.5.1.141
  heme b + (2E,6E)-farnesyl diphosphate + H2O = Fe(II)-heme o + diphosphate [RHEA:28070]
  Location: Cell inner membrane; Multi-pass membrane protein
  Function: Converts heme B (protoheme IX) to heme O by substitution of the vinyl group on carbon 2 of heme B porphyrin ring with a hydroxyethyl farnesyl side group.
  Evidence for the pathway: by sequence model
